Pathway: D-tagatose 6-phosphate degradation
Organism: Streptococcus pyogenes serotype M5 (strain Manfredo)

Class: Carbohydrate metabolism

Sub-pathway: D-glyceraldehyde 3-phosphate and glycerone phosphate from D-tagatose 6-phosphate
Step 1 of 2: Tagatose-6-phosphate kinase, gene lacC (SpyM51611), UniProt A2RGF2, EC 2.7.1.144
  D-tagatofuranose 6-phosphate + ATP = D-tagatofuranose 1,6-bisphosphate + ADP + H(+) [RHEA:12420]
  Evidence for the pathway: by sequence model
